TLR10 (Homo sapiens): relations recorded in Comparative Toxicogenomics Database
Pathway Commons computed the links between genes from records about chemicals. Many just mean that two genes share a chemical or a treatment in the cited papers.

TLR10 is affected by Arsenic [PMID 27838757]; CGP 52608 [PMID 28238834]; Lactic Acid [PMID 30851411]; Selenium [PMID 21481475]; Vincristine [PMID 23649840]; benzo[a]pyrene [PMID 22316170, 27901495]; cadmium atom [PMID 21481475, 33559965]; ethyl methanesulfonate [PMID 23649840]; formaldehyde [PMID 23649840]; methyl methanesulfonate [PMID 23649840]; nickel atom [PMID 23195993]; propanal [PMID 26079696].
TLR10 is in a complex with RORA.